One lipid class (a kind of Isogloboside SO3-iGb4Cer), from SwissLipids.
SMILES: [C@H]([C@@H]([C@@H](CCCCCCCCCCCCCC)O)O)(NC(=O)*)CO[C@@H]1O[C@@H]([C@@H](O[C@@H]2O[C@@H]([C@H](O)[C@@H]([C@H]2O)O[C@@H]3[C@@H]([C@@H](O[C@H]4[C@@H]([C@H]([C@@H](O)[C@H](O4)CO)OS(=O)(=O)[O-])NC(C)=O)[C@H]([C@H](O3)CO)O)O)CO)[C@@H]([C@H]1O)O)CO

Name of this entry: Isogloboside SO3-iGb4Cer (t18:0).